Drug: Pirbuterol (INN)
KEGG drug D08387

[Properties]
- Formula: C12H20N2O3
- Exact mass: 240.1474
- Mol weight: 240.30

[Efficacy]
- Bronchodilator, beta2-Adrenergic receptor agonist

[Targets]
- ADRB2

[Pathways of the targets]
- Calcium signaling pathway (hsa04020)
- cAMP signaling pathway (hsa04024)
- Neuroactive ligand-receptor interaction (hsa04080)

[Class]
- Cardiovascular agent
- DG01456  Adrenergic receptor agonist
- DG01455  beta-Adrenergic receptor agonist
- DG01452  beta2-Adrenergic receptor agonist

[Classification]
- Anatomical Therapeutic Chemical (ATC) classification > R RESPIRATORY SYSTEM > R03 DRUGS FOR OBSTRUCTIVE AIRWAY DISEASES > R03A ADRENERGICS, INHALANTS > R03AC Selective beta-2-adrenoreceptor agonists > R03AC08 Pirbuterol
- Anatomical Therapeutic Chemical (ATC) classification > R RESPIRATORY SYSTEM > R03 DRUGS FOR OBSTRUCTIVE AIRWAY DISEASES > R03C ADRENERGICS FOR SYSTEMIC USE > R03CC Selective beta-2-adrenoreceptor agonists > R03CC07 Pirbuterol
- Drug groups > Cardiovascular agent > DG01456  Adrenergic receptor agonist > DG01455  beta-Adrenergic receptor agonist > DG01452  beta2-Adrenergic receptor agonist > DG01048  Pirbuterol
- Target-based classification of drugs > G Protein-coupled receptors > Rhodopsin family > Adrenaline > ADRB2

[Comment]
- Phenethylamine derivative
- Same as: C07807
- ATC code: R03AC08 R03CC07
- Chemical structure group: DG01048

[Cross-references]
- CAS: 38677-81-5
- PubChem: 96025073
- ChEBI: 8245
- LigandBox: D08387
- J-GLOBAL: J16.427E
